Organism: Colwellia psychrerythraea (strain 34H / ATCC BAA-681) (Vibrio psychroerythus)

Sub-pathway: S-adenosyl-L-methionine from L-methionine
Step 1 of 1: S-adenosylmethionine synthase, gene metK (CPS_1256), UniProt Q486L6, EC 2.5.1.6
  L-methionine + ATP + H2O = S-adenosyl-L-methionine + phosphate + diphosphate [RHEA:21080]
  Cofactors: Mg(2+), K(+)
  Location: Cytoplasm
  Evidence for the pathway: by sequence model

Pathway: S-adenosyl-L-methionine biosynthesis (amino-acid biosynthesis) in Colwellia psychrerythraea (strain 34H / ATCC BAA-681) (Vibrio psychroerythus).
